Reaction: ATP + KDPD-MONOMER = ADP + PHOSPHO-KDPD
Not balanced or not checked.
Compounds:
- ATP (MNXM3; chebi:30616), C10H12N5O13P3, charge -4, SMILES NC1=NC=NC2=C1N=CN2[C@@H]1O[C@H](COP(=O)([O-])OP(=O)([O-])OP(=O)([O-])[O-])[C@@H](O)[C@H]1O
- KDPD-MONOMER (MNXM527654; seedM:cpd29312)
- ADP (MNXM40333; chebi:456216), C10H12N5O10P2, charge -3, SMILES NC1=NC=NC2=C1N=CN2[C@@H]1O[C@H](COP(=O)([O-])OP(=O)([O-])[O-])[C@@H](O)[C@H]1O
- PHOSPHO-KDPD (MNXM680533; seedM:cpd29508)

The same reaction in each source database:
- ModelSEED: ATP + KDPD-MONOMER = ADP + PHOSPHO-KDPD

Names: KDPD-RXN.c

Source identifiers: ModelSEED rxn27958
MetaNetX MNXR178158
